Target: ANKRD9
Organism: Homo sapiens
Identifier: Q96BM1
Protein name: Ankyrin repeat domain-containing protein 9

Regulation collected from pathway and interaction resources:
- Binding partners, no direction known: IMPDH2 [BioGRID, HINT; PMID 31337707, 30293565, 33961781]

Intercellular roles and location: intracellular